A KEGG ortholog group

Functional classification
- KEGG Orthology (KO) > Brite Hierarchies > Protein families: metabolism > Protein phosphatases and associated proteins
- KEGG Orthology (KO) > Brite Hierarchies > Protein families: genetic information processing > Transcription machinery
- Enzymes > 3. Hydrolases > 3.1  Acting on ester bonds > 3.1.3  Phosphoric-monoester hydrolases > 3.1.3.16  protein-serine/threonine phosphatase
- Protein phosphatases and associated proteins > HAD phosphatases > Fcp/Scp phosphatases
- Transcription machinery > Eukaryotic type > RNA polymerase II system > Other transcription-related factors > Others

The ortholog described above: RNA polymerase II-associated protein 2
KEGG ortholog K20827
Symbol: RPAP2
EC: 3.1.3.16

Genes in model organisms
- Homo sapiens (human): RPAP2
- Mus musculus (house mouse): Rpap2
- Drosophila melanogaster (fruit fly): CG34183
- Caenorhabditis elegans (nematode): rpap-2
- Saccharomyces cerevisiae (budding yeast): RTR2, RTR1
- Arabidopsis thaliana (thale cress): AT5G26760
- Rattus norvegicus (rat): Rpap2
- Danio rerio (zebrafish): rpap2
- Schizosaccharomyces pombe (fission yeast): rtr1
- Oryza sativa japonica (Japanese rice): OsJ_17019

Cross-references
- GO: 0008420

References
- Egloff S et al. Ser7 phosphorylation of the CTD recruits the RPAP2 Ser5 phosphatase to snRNA genes. Mol Cell 45:111-22 (2012) doi:10.1016/j.molcel.2011.11.006
